NADH:Q(1) Oxidoreductase deficiency
Organism: Homo sapiens
Source: DisGeNet, disease

Members (30):
FOXRED1, MT-ND1, MT-ND2, MT-ND3, MT-ND5, MT-ND6, NDUFA1, NDUFA11, NDUFAF1, NDUFAF2, NDUFAF3, NDUFAF4, NDUFAF5, NDUFAF6, NDUFB10, NDUFB11, NDUFB3, NDUFB9, NDUFS1, NDUFS2, NDUFS3, NDUFS4, NDUFS6, NDUFS7, NDUFS8, NDUFV1, NDUFV2, NUBPL, TIMMDC1, TMEM126B